# MCU
Type: protein
Organism: Homo sapiens
Identifier: Q8NE86
Protein name: Calcium uniporter protein, mitochondrial

Curated causal relations that act on it:
1. AMPK (complex: PRKAB2, PRKAG1, PRKAA2, PRKAA1, PRKAG3, PRKAG2, PRKAB1) up-regulates the activity of MCU by phosphorylation at Ser57 (TVHQRIAsWQNLGAV).
  Evidence (PMID 30858581; in vitro): Cellular ATP levels drop during early mitosis, and the mitochondrial Ca2+ transients boost mitochondrial respiration to restore energy homeostasis. This is achieved through mitosis-specific MCU phosphorylation and activation by the mitochondrial translocation of energy sensor AMP-activated protein kinase (AMPK).  In vitro kinase assays showed that AMPK immunoprecipitated from cells as well as recombinant AMPK phosphorylated MCU at Ser57
2. PRKAA1 (5'-AMP-activated protein kinase catalytic subunit alpha-1) up-regulates the activity of MCU by phosphorylation at Ser57 (TVHQRIAsWQNLGAV).
  Evidence (PMID 30858581; in vitro): Cellular ATP levels drop during early mitosis, and the mitochondrial Ca2+ transients boost mitochondrial respiration to restore energy homeostasis. This is achieved through mitosis-specific MCU phosphorylation and activation by the mitochondrial translocation of energy sensor AMP-activated protein kinase (AMPK).  In vitro kinase assays showed that AMPK immunoprecipitated from cells as well as recombinant AMPK phosphorylated MCU at Ser57